Trigger enzymes that control transcription in a yet unknown way

Organism: Bacillus subtilis 168
Source: SubtiWiki functional category

Genes and their functions:
- lipA (BSU_32330): synthesis of lipoic acid
   product: lipoyl synthase,trigger enzyme
   EC: 2.8.1.8
   reaction: [[Fe-S] cluster scaffold protein carrying a second [4Fe-4S]2+ cluster] + 4 H+ + N6-octanoyl-L-lysyl-[protein] + 2 oxidized [2Fe-2S]-[ferredoxin] + 2 S-adenosyl-L-methionine => (R)-N6-dihydrolipoyl-L-lysyl-[protein] + 2 5'-deoxyadenosine + [[Fe-S] cluster scaffold protein] + 4 Fe3+ + 2 hydrogen sulfide + 2 L-methionine + 2 reduced [2Fe-2S]-[ferredoxin] (according to UniProt); required for comEA transcription  [PMID 19028902]
   cofactors: Fe-S cluster [PMID 29292548]

Parent categories: Information processing > Regulation of gene expression > Trigger enzyme
